Superoxide dismutase [Cu-Zn] (SOD1, YJR104C, UniProt P00445)

Organism: Saccharomyces cerevisiae S288C
EC: 1.15.1.1, 1.8.-.-
Location: Cytoplasm. Mitochondrion intermembrane space.
General function: Involved in metal ion binding
Specific function: Destroys radicals which are normally produced within the cells and which are toxic to biological systems

Metabolites:
Superoxide; hydron; Hydrogen peroxide; oxygen

Gene Ontology:
Function: metal ion binding; binding; ion binding; cation binding
Process: oxidation reduction; oxygen and reactive oxygen species metabolic process; superoxide metabolic process; metabolic process; cellular metabolic process

References:
PMID 3290902, PMID 8641269, PMID 17322287, PMID 6993479, PMID 11500508, PMID 14562106, PMID 15166219, PMID 15069187, PMID 16234242, PMID 15665377, PMID 17287358, PMID 17563356, PMID 18407956, PMID 1772629, PMID 1602482, PMID 8652572, PMID 10026301, PMID 11524675